Gap43 (growth associated protein 43)
Rattus norvegicus, PhosphoSitePlus regulatory sites

Protein type: Cell surface
UniProt: P07936

Modified sites with a known effect (1):
- S41 phosphorylation: AATKIQAsFRGHITR | domain IQ | process: cytoskeletal reorganization; cell adhesion, altered; cell growth, altered | note: binds and stabilizes F-actin filaments | PMID 19249369
